Targeting the B cell receptor signaling pathway in B lymphoid malignancies
Targeting the B cell receptor signaling pathway in B lymphoid malignancies. Maike Buchner, et al. Curr Opin Hematol. ;21(4):341-349. PMC4136419, F2

Pro-B cells (Fraction B) proliferate under the influence of the IL7 receptor (activation of JAK-STAT5, AKT) until they rearrange Ig VH-DJH gene segments to express a functional μ heavy chain (μ HC) as part of the pre-BCR (Fraction C’). Upon initial cell surface expression (Fraction C’), autonomous pre-BCR signaling induces strong proliferation via activation of SRC kinases (Lyn), SYK, BTK and multiple phosphorylation events in STAT5, AKT and MAPK pathways. Studies in the initial project period demonstrated that subsequent engagement of the pre-BCR linker molecule SLP65 results in global de-phosphorylation in the STAT5, AKT and MAPK pathways, cell cycle arrest and differentiation of pre-B into mature B cells [].

Possible Homo sapiens genes, matched automatically to the figure's text: IL7, LYN, BTK, SYK, BLNK, BACH2, RAG2, RAG1, MYC, CCND2
